Porphyrins
Mus musculus, Comparative Toxicogenomics Database, MeSH D011166

Effects on cell and tissue processes:
- [Tetrachlorodibenzodioxin results in increased protoporphyrinogen IX biosynthetic process] which results in increased abundance of Porphyrins, in Urine (PMID 28213091)
